TRIM41 (Homo sapiens): relations recorded in Comparative Toxicogenomics Database

TRIM41 is affected by Arsenic Trioxide [PMID 19128835]; FR900359 [PMID 37730182]; N(alpha)-methyl-L-tryptophan [PMID 31054353]; aristolochic acid A [PMID 33212167]; atrazine [PMID 22378314]; benzo[a]pyrene [PMID 27901495]; bisphenol A [PMID 25047013, 25181051]; cyclosporin A [PMID 25562108]; doxorubicin [PMID 29803840]; ozone [PMID 35430440]; paracetamol [PMID 21420995]; silicon dioxide [PMID 34973136]; sunitinib [PMID 31533062]; urethane [PMID 28818685].